Ang-TIE therapeutics against diabetic retinal diseases
Insight into the Role of Angiopoietins in Ageing-Associated Diseases. Shin-ichiro Hayashi, et al. Cells. 2020 Dec;9(12):2636. PMC7762563, F3

Ang-TIE therapeutics against diabetic retinal diseases. The schema indicates possible Ang-TIE targeting drugs for diabetic retinal diseases and their signaling targets in ECs. Faricimab, a bispecific antibody that targets both Ang2 and VEGF-A, is in phase 3 clinical trials for diabetic retinal diseases, such as diabetic macular edema (DME). VE-PTP inhibitors, ARP-1536 and AKB-9778, which can activate the Ang1-TIE2 pathway, are under clinical development for DME. In addition, VE-PTP inhibition by those drugs deactivate VEGFR2. In a phase 2a clinical trial, AKB-9778 with ranibizumab, a recombinant VEGF-A antibody, resulted in significant reduction in DME. A collagen IV-derived peptide, ATX107, is under clinical development. ATX107 uniquely converted Ang2 into a TIE2 agonist, and thereby activating TIE2 signaling in experimental models. ATX107 also inhibited VEGF signaling. In experimental models of diabetes, soluble Ang1 variant, COMP-Ang1, protected retinal vascular structure, blood retinal barrier integrity, and visual dysfunction.

Possible Homo sapiens genes, matched automatically to the figure's text: RHO, FOXO1, TIE1, VEGFA
